Relations of Homo sapiens CASP4LP in Comparative Toxicogenomics Database, through Pathway Commons

CASP4LP is affected by 4,4'-sulfonyldiphenol [PMID 30616060].